hsa-miR-6125
Homo sapiens, miRTarBase

Content: experimentally tested microRNA to target interactions; genes are those of the organism named

Weak evidence from HITS-CLIP, PMID 23313552 (3):
- BTD (biotinidase)
- DENR (density regulated re-initiation and release factor)
- PTBP2 (polypyrimidine tract binding protein 2)

Weak evidence from HITS-CLIP, PMID 23824327 (1):
- CASP16P (caspase 16, pseudogene)

Weak evidence from PAR-CLIP, PMID 20371350 (1):
LCE1B

Weak evidence from PAR-CLIP, PMID 21572407 (1):
GNB1

Weak evidence from PAR-CLIP, PMID 22100165 (1):
ZNF562

Weak evidence from PAR-CLIP, PMID 23446348 (2):
AEN, SLC25A45

Weak evidence from PAR-CLIP, PMID 23592263 (16):
- POM121C (POM121 transmembrane nucleoporin C)
- BICD2 (BICD cargo adaptor 2)
- ZNF786 (zinc finger protein 786)
- FAM234A (family with sequence similarity 234 member A)
- DLL4 (delta like canonical Notch ligand 4)
- BCR (BCR activator of RhoGEF and GTPase)
- CNBP (CCHC-type zinc finger nucleic acid binding protein)
- ZMYM1 (zinc finger MYM-type containing 1)
- IL17RB (interleukin 17 receptor B)
- HSP90B1 (heat shock protein 90 beta family member 1)
- HAVCR1 (hepatitis A virus cellular receptor 1)
- RAB36 (RAB36, member RAS oncogene family)
- CHST11 (carbohydrate sulfotransferase 11)
- GPR107 (G protein-coupled receptor 107)
- TOR1AIP2 (torsin 1A interacting protein 2)
- SDE2 (spliceosome associated SDE2)

Weak evidence from PAR-CLIP, PMID 26701625 (5):
AGO2, CEP170B, LTBP4, TOMM40, VPS18

Weak evidence from PAR-CLIP, PMID 27292025 (2):
- POLR3K (RNA polymerase III subunit K)
- H2AX (H2A.X variant histone)
